A mathematical model (Homo sapiens)

Compartments: cytoplasm (size 1) BTO:0000249; nucleus (size 1) GO:0005634; membrane (size 1) GO:0009986; ecm (size 1) GO:0005737

Species
- ADAMTS4_mRNA [cytoplasm]: initial 0; UniProt O75173 ADAMTS4; Ensembl ENSG00000158859
- cFos [cytoplasm]: initial 0; UniProt P01100 FOS
- cFos_mRNA [cytoplasm]: initial 0; UniProt P01100 FOS; Ensembl ENSG00000170345
- cJun [cytoplasm]: initial 100; UniProt P05412 JUN
- cJun_mRNA [cytoplasm]: initial 5; UniProt P05412 JUN; Ensembl ENSG00000177606
- DUSP16 [cytoplasm]: initial 0; UniProt Q9BY84 DUSP16
- IRAK2 [cytoplasm]: initial 100; UniProt O43187 IRAK2
- IRAK2_TRAF6 [cytoplasm]: initial 0; UniProt Q9Y4K3 TRAF6; UniProt O43187 IRAK2
- IRAK2_TRAF6_PP4 [cytoplasm]: initial 0; UniProt P60510 PPP4C; UniProt O43187 IRAK2; UniProt Q9Y4K3 TRAF6
- JAK1 [cytoplasm]: initial 100; UniProt P23458 JAK1
- JAK1_P [cytoplasm]: initial 0; UniProt P23458 JAK1; PubChem 3842
- JNK [cytoplasm]: initial 100; UniProt P45983 MAPK8
- JNK_P [cytoplasm]: initial 0; UniProt P45983 MAPK8; PubChem 3842
- Matriptase [cytoplasm]: initial 100; UniProt Q9Y5Y6 ST14. Matriptase is referred to as MMPActivator in the paper.
- MKP1 [cytoplasm]: initial 0; UniProt P28562 DUSP1
- MMP1_mRNA [cytoplasm]: initial 0; UniProt P03956 MMP1; Ensembl ENSG00000196611
- MMP3_mRNA [cytoplasm]: initial 0; UniProt P08254 MMP3; Ensembl ENSG00000149968
- MMP13_mRNA [cytoplasm]: initial 0; Ensembl ENSG00000137745; UniProt P45452 MMP13
- p38 [cytoplasm]: initial 100; UniProt Q15759 MAPK11
- p38_P [cytoplasm]: initial 0; UniProt Q15759 MAPK11; PubChem 3842
- PP4 [cytoplasm]: initial 0; UniProt P60510 PPP4C
- proMMP1 [cytoplasm]: initial 0; UniProt P03956 MMP1
- proMMP3 [cytoplasm]: initial 0; UniProt P08254 MMP3
- proMMP13 [cytoplasm]: initial 0; UniProt P45452 MMP13
- PTPRT [cytoplasm]: initial 0; UniProt O14522 PTPRT
- SOCS3 [cytoplasm]: initial 0; UniProt O14543 SOCS3
- SOCS3_mRNA [cytoplasm]: initial 0; Ensembl ENSG00000184557; UniProt O14543 SOCS3
- STAT3_cyt [cytoplasm]: initial 100; GO:0005737; UniProt P40763 STAT3
- STAT3_P_cyt [cytoplasm]: initial 0; GO:0005737; UniProt P40763 STAT3; PubChem 3842
- TIMP1_mRNA [cytoplasm]: initial 20; Ensembl ENSG00000102265; UniProt P01033 TIMP1
- TIMP3_mRNA [cytoplasm]: initial 20; Ensembl ENSG00000100234; UniProt P35625 TIMP3
- TRAF6 [cytoplasm]: initial 100; UniProt Q9Y4K3 TRAF6
- TRAF6_PP4 [cytoplasm]: initial 0; UniProt P60510 PPP4C; UniProt Q9Y4K3 TRAF6
- ADAMTS4 [ecm]: initial 0; UniProt O75173 ADAMTS4
- ADAMTS4_TIMP1 [ecm]: initial 0; UniProt P01033 TIMP1; UniProt O75173 ADAMTS4
- ADAMTS4_TIMP3 [ecm]: initial 0; UniProt P01033 TIMP1; UniProt O75173 ADAMTS4
- Aggrecan [ecm]: initial 0; UniProt Q6PID9
- Aggrecan_Collagen2 [ecm]: initial 100000; UniProt P02458 COL2A1; UniProt Q6PID9
- AggFrag [ecm]: initial 0; UniProt Q6PID9
- ColFrag [ecm]: initial 0; UniProt P02458 COL2A1
- Collagen2 [ecm]: initial 0; UniProt P02458 COL2A1
- IL1 [ecm]: initial 100; UniProt P01583 IL1A
- MMP1 [ecm]: initial 0; UniProt P03956 MMP1
- MMP1_TIMP1 [ecm]: initial 0; UniProt P01033 TIMP1; UniProt P03956 MMP1
- MMP1_TIMP3 [ecm]: initial 0; UniProt P35625 TIMP3; UniProt P03956 MMP1
- MMP3 [ecm]: initial 0; UniProt P08254 MMP3
- MMP3_TIMP1 [ecm]: initial 0; UniProt P01033 TIMP1; UniProt P08254 MMP3
- MMP3_TIMP3 [ecm]: initial 0; UniProt P35625 TIMP3; UniProt P08254 MMP3
- MMP13 [ecm]: initial 0; UniProt P45452 MMP13
- MMP13_TIMP1 [ecm]: initial 0; UniProt P01033 TIMP1; UniProt P45452 MMP13
- MMP13_TIMP3 [ecm]: initial 0; UniProt P35625 TIMP3; UniProt P45452 MMP13
- OSM [ecm]: initial 1000; UniProt P13725 OSM
- TIMP1 [ecm]: initial 200; UniProt P01033 TIMP1
- TIMP3 [ecm]: initial 200; UniProt P35625 TIMP3
- IL1_IL1R [membrane]: initial 0; UniProt P01583 IL1A; UniProt P14778 IL1R1
- IL1_IL1Ra [membrane]: initial 0; UniProt P01583 IL1A; UniProt P14778 IL1R1
- IL1_IL1R_IRAK2 [membrane]: initial 0; UniProt O43187 IRAK2; UniProt P01583 IL1A; UniProt P14778 IL1R1
- IL1R [membrane]: initial 100; UniProt P14778 IL1R1
- IL1Ra [membrane]: initial 0; UniProt P14778 IL1R1
- OSM_OSMR [membrane]: initial 0; UniProt Q99650 OSMR; UniProt P13725 OSM
- OSM_OSMRa [membrane]: initial 0; UniProt P13725 OSM; UniProt Q99650 OSMR
- OSMR_SOCS3 [membrane]: initial 0; UniProt Q99650 OSMR; UniProt O14543 SOCS3
- OSMR [membrane]: initial 100; UniProt Q99650 OSMR
- OSMRa [membrane]: initial 0; UniProt Q99650 OSMR
- cFos_cJun [nucleus]: initial 0; UniProt P01100 FOS; UniProt P05412 JUN
- cFos_P [nucleus]: initial 0; UniProt P01100 FOS; PubChem 3842
- cJun_P [nucleus]: initial 0; UniProt P05412 JUN; PubChem 3842
- cJun_dimer [nucleus]: initial 0; UniProt P05412 JUN
- SP1 [nucleus]: initial 0; UniProt P08047 SP1
- SP1_TIMP1_DNA [nucleus]: initial 0; CHEBI:16991; UniProt P08047 SP1; UniProt P01033 TIMP1
- STAT3_nuc [nucleus]: initial 0; UniProt P40763 STAT3; GO:0005634
- STAT3_P_nuc [nucleus]: initial 0; UniProt P40763 STAT3; PubChem 3842; GO:0005634
- TIMP1_DNA [nucleus]: initial 2; CHEBI:16991; UniProt P01033 TIMP1
- Source [cytoplasm]: initial 1; fixed
- Sink [cytoplasm]: initial 1; fixed

Reactions
1. IL1binding: IL1 [ecm] + IL1R [membrane] => IL1_IL1R [membrane]
   modifiers: IL1 [ecm], IL1R [membrane]
   rate = kbinIL1IL1R * IL1 * IL1R
2. IL1release: IL1_IL1R [membrane] => IL1 [ecm] + IL1R [membrane]
   modifier: IL1_IL1R [membrane]
   rate = krelIL1IL1R * IL1_IL1R
3. IL1antagonistbinding: IL1 [ecm] + IL1Ra [membrane] => IL1_IL1Ra [membrane]
   modifiers: IL1 [ecm], IL1Ra [membrane]
   rate = kbinIL1IL1Ra * IL1 * IL1Ra
4. IL1antagonistrelease: IL1_IL1Ra [membrane] => IL1 [ecm] + IL1Ra [membrane]
   modifier: IL1_IL1Ra [membrane]
   rate = krelIL1IL1Ra * IL1_IL1Ra
5. IL1degradation: IL1 [ecm] => Sink [cytoplasm]
   modifier: IL1 [ecm]
   rate = kdegIL1 * IL1
6. IRAK2binding: IL1_IL1R [membrane] + IRAK2 [cytoplasm] => IL1_IL1R_IRAK2 [membrane]
   modifiers: IL1_IL1R [membrane], IRAK2 [cytoplasm]
   rate = kbinIRAK2 * IL1_IL1R * IRAK2
7. IRAK2release: IL1_IL1R_IRAK2 [membrane] => IL1_IL1R [membrane] + IRAK2 [cytoplasm]
   modifier: IL1_IL1R_IRAK2 [membrane]
   rate = krelIRAK2 * IL1_IL1R_IRAK2
8. TRAF6binding: IL1_IL1R_IRAK2 [membrane] + TRAF6 [cytoplasm] => IL1_IL1R [membrane] + IRAK2_TRAF6 [cytoplasm]
   modifiers: IL1_IL1R_IRAK2 [membrane], TRAF6 [cytoplasm]
   rate = kbinTRAF6 * IL1_IL1R_IRAK2 * TRAF6
9. TRAF6release: IRAK2_TRAF6 [cytoplasm] => IRAK2 [cytoplasm] + TRAF6 [cytoplasm]
   modifier: IRAK2_TRAF6 [cytoplasm]
   rate = krelTRAF6 * IRAK2_TRAF6
10. JNKphosphorylation: JNK [cytoplasm] + IRAK2_TRAF6 [cytoplasm] => JNK_P [cytoplasm] + IRAK2_TRAF6 [cytoplasm]
   modifiers: JNK [cytoplasm], IRAK2_TRAF6 [cytoplasm]
   rate = kphosJNK * JNK * IRAK2_TRAF6
11. JNKdephosphorylation: JNK_P [cytoplasm] => JNK [cytoplasm]
   modifier: JNK_P [cytoplasm]
   rate = kdephosJNK * JNK_P
12. JNKdephosphorylationByDUSP16: JNK_P [cytoplasm] + DUSP16 [cytoplasm] => JNK [cytoplasm] + DUSP16 [cytoplasm]
   modifiers: JNK_P [cytoplasm], DUSP16 [cytoplasm]
   rate = kdephosJNKDUSP16 * JNK_P * DUSP16
13. cJunPhosphorylation: cJun [cytoplasm] + JNK_P [cytoplasm] => cJun_P [nucleus] + JNK_P [cytoplasm]
   modifiers: cJun [cytoplasm], JNK_P [cytoplasm]
   rate = kphoscJun * cJun * JNK_P
14. cJunDephosphorylation: cJun_P [nucleus] => cJun [cytoplasm]
   modifier: cJun_P [nucleus]
   rate = kdephoscJun * cJun_P
15. cJunDimerisation: 2 cJun_P [nucleus] => cJun_dimer [nucleus]
   modifier: cJun_P [nucleus]
   rate = kdimercJun * cJun_P * (cJun_P - 1) * 0.5
16. cJunDedimerisation: cJun_dimer [nucleus] => 2 cJun_P [nucleus]
   modifier: cJun_dimer [nucleus]
   rate = kdedimercJun * cJun_dimer
17. cJunTranscriptionAP1: cFos_cJun [nucleus] => cJun_mRNA [cytoplasm] + cFos_cJun [nucleus]
   modifier: cFos_cJun [nucleus]
   rate = ksyncJunmRNA * cFos_cJun * kAP1activity
18. cJunTranscriptioncJun: cJun_dimer [nucleus] => cJun_mRNA [cytoplasm] + cJun_dimer [nucleus]
   modifier: cJun_dimer [nucleus]
   rate = ksyncJunmRNAcJun * cJun_dimer
19. cJunBasalTranscription: Source [cytoplasm] => cJun_mRNA [cytoplasm]
   modifier: Source [cytoplasm]
   rate = ksynbasalcJunmRNA * Source
20. cJunmRNADegradation: cJun_mRNA [cytoplasm] => Sink [cytoplasm]
   modifier: cJun_mRNA [cytoplasm]
   rate = kdegcJunmRNA * cJun_mRNA
21. cJunTranslation: cJun_mRNA [cytoplasm] => cJun_mRNA [cytoplasm] + cJun [cytoplasm]
   modifier: cJun_mRNA [cytoplasm]
   rate = ksyncJun * cJun_mRNA
22. cJunDegradation: cJun [cytoplasm] => Sink [cytoplasm]
   modifier: cJun [cytoplasm]
   rate = kdegcJun * cJun
23. p38phosphorylation: p38 [cytoplasm] + IRAK2_TRAF6 [cytoplasm] => p38_P [cytoplasm] + IRAK2_TRAF6 [cytoplasm]
   modifiers: p38 [cytoplasm], IRAK2_TRAF6 [cytoplasm]
   rate = kphosp38 * p38 * IRAK2_TRAF6
24. p38dephosphorylation: p38_P [cytoplasm] => p38 [cytoplasm]
   modifier: p38_P [cytoplasm]
   rate = kdephosp38 * p38_P
25. p38dephosphorylationMKP1: p38_P [cytoplasm] + MKP1 [cytoplasm] => p38 [cytoplasm] + MKP1 [cytoplasm]
   modifiers: p38_P [cytoplasm], MKP1 [cytoplasm]
   rate = kdephosp38MKP1 * p38_P * MKP1
26. MMP1Transcription_AP1: cFos_cJun [nucleus] => cFos_cJun [nucleus] + MMP1_mRNA [cytoplasm]
   modifier: cFos_cJun [nucleus]
   rate = ksynMMP1mRNA * cFos_cJun * kAP1activity
27. MMP1Transcription_cJun_dimer: cJun_dimer [nucleus] => cJun_dimer [nucleus] + MMP1_mRNA [cytoplasm]
   modifier: cJun_dimer [nucleus]
   rate = ksynMMP1mRNAcJun * cJun_dimer
28. MMP1Translation: MMP1_mRNA [cytoplasm] => MMP1_mRNA [cytoplasm] + proMMP1 [cytoplasm]
   modifier: MMP1_mRNA [cytoplasm]
   rate = ksynMMP1 * MMP1_mRNA
29. MMP1mRNADegradation: MMP1_mRNA [cytoplasm] => Sink [cytoplasm]
   modifier: MMP1_mRNA [cytoplasm]
   rate = kdegMMP1mRNA * MMP1_mRNA
30. proMMP1cleavageByMatriptase: proMMP1 [cytoplasm] + Matriptase [cytoplasm] => MMP1 [ecm] + Matriptase [cytoplasm]
   modifiers: proMMP1 [cytoplasm], Matriptase [cytoplasm]
   rate = kactMMP1mat * proMMP1 * Matriptase
31. proMMP1cleavageByMMP3: proMMP1 [cytoplasm] + MMP3 [ecm] => MMP1 [ecm] + MMP3 [ecm]
   modifiers: proMMP1 [cytoplasm], MMP3 [ecm]
   rate = kactMMP1mmp3 * proMMP1 * MMP3
32. MMP1Degradation: MMP1 [ecm] => Sink [cytoplasm]
   modifier: MMP1 [ecm]
   rate = kdegMMP1 * MMP1
33. MMP3Transcription_AP1: cFos_cJun [nucleus] => cFos_cJun [nucleus] + MMP3_mRNA [cytoplasm]
   modifier: cFos_cJun [nucleus]
   rate = ksynMMP3mRNA * cFos_cJun * kAP1activity
34. MMP3Transcription_cJun_dimer: cJun_dimer [nucleus] => cJun_dimer [nucleus] + MMP3_mRNA [cytoplasm]
   modifier: cJun_dimer [nucleus]
   rate = ksynMMP3mRNAcJun * cJun_dimer
35. MMP3Translation: MMP3_mRNA [cytoplasm] => MMP3_mRNA [cytoplasm] + proMMP3 [cytoplasm]
   modifier: MMP3_mRNA [cytoplasm]
   rate = ksynMMP3 * MMP3_mRNA
36. MMP3mRNADegradation: MMP3_mRNA [cytoplasm] => Sink [cytoplasm]
   modifier: MMP3_mRNA [cytoplasm]
   rate = kdegMMP3mRNA * MMP3_mRNA
37. proMMP3cleavageByMatriptase: proMMP3 [cytoplasm] + Matriptase [cytoplasm] => MMP3 [ecm] + Matriptase [cytoplasm]
   modifiers: proMMP3 [cytoplasm], Matriptase [cytoplasm]
   rate = kactMMP3mat * proMMP3 * Matriptase
38. MMP3Degradation: MMP3 [ecm] => Sink [cytoplasm]
   modifier: MMP3 [ecm]
   rate = kdegMMP3 * MMP3
39. MMP13Transcription_AP1: cFos_cJun [nucleus] => cFos_cJun [nucleus] + MMP13_mRNA [cytoplasm]
   modifier: cFos_cJun [nucleus]
   rate = ksynMMP13mRNA * cFos_cJun * kAP1activity
40. MMP13Transcription_cJun_dimer: cJun_dimer [nucleus] => cJun_dimer [nucleus] + MMP13_mRNA [cytoplasm]
   modifier: cJun_dimer [nucleus]
   rate = ksynMMP13mRNAcJun * cJun_dimer
41. MMP13Translation: MMP13_mRNA [cytoplasm] => MMP13_mRNA [cytoplasm] + proMMP13 [cytoplasm]
   modifier: MMP13_mRNA [cytoplasm]
   rate = ksynMMP13 * MMP13_mRNA
42. MMP13mRNADegradation: MMP13_mRNA [cytoplasm] => Sink [cytoplasm]
   modifier: MMP13_mRNA [cytoplasm]
   rate = kdegMMP13mRNA * MMP13_mRNA
43. proMMP13cleavageByMMP3: proMMP13 [cytoplasm] + MMP3 [ecm] => MMP13 [ecm] + MMP3 [ecm]
   modifiers: proMMP13 [cytoplasm], MMP3 [ecm]
   rate = kactMMP13mmp3 * proMMP13 * MMP3
44. MMP13Degradation: MMP13 [ecm] => Sink [cytoplasm]
   modifier: MMP13 [ecm]
   rate = kdegMMP13 * MMP13
45. TIMP1Translation: TIMP1_mRNA [cytoplasm] => TIMP1_mRNA [cytoplasm] + TIMP1 [ecm]
   modifier: TIMP1_mRNA [cytoplasm]
   rate = ksynTIMP1 * TIMP1_mRNA
46. TIMP1mRNADegradation: TIMP1_mRNA [cytoplasm] => Sink [cytoplasm]
   modifier: TIMP1_mRNA [cytoplasm]
   rate = kdegTIMP1mRNA * TIMP1_mRNA
47. TIMP1Degradation: TIMP1 [ecm] => Sink [cytoplasm]
   modifier: TIMP1 [ecm]
   rate = kdegTIMP1 * TIMP1
48. ADAMTS4Transcription_AP1: cFos_cJun [nucleus] => cFos_cJun [nucleus] + ADAMTS4_mRNA [cytoplasm]
   modifier: cFos_cJun [nucleus]
   rate = ksynADAMTS4mRNA * cFos_cJun * kAP1activity
49. ADAMTS4Transcription_cJun_dimer: cJun_dimer [nucleus] => cJun_dimer [nucleus] + ADAMTS4_mRNA [cytoplasm]
   modifier: cJun_dimer [nucleus]
   rate = ksynADAMTS4mRNAcJun * cJun_dimer
50. ADAMTS4Translation: ADAMTS4_mRNA [cytoplasm] => ADAMTS4_mRNA [cytoplasm] + ADAMTS4 [ecm]
   modifier: ADAMTS4_mRNA [cytoplasm]
   rate = ksynADAMTS4 * ADAMTS4_mRNA
51. ADAMTS4mRNADegradation: ADAMTS4_mRNA [cytoplasm] => Sink [cytoplasm]
   modifier: ADAMTS4_mRNA [cytoplasm]
   rate = kdegADAMTS4mRNA * ADAMTS4_mRNA
52. ADAMTS4Degradation: ADAMTS4 [ecm] => Sink [cytoplasm]
   modifier: ADAMTS4 [ecm]
   rate = kdegADAMTS4 * ADAMTS4
53. PP4Synthesis: cFos_cJun [nucleus] => cFos_cJun [nucleus] + PP4 [cytoplasm]
   modifier: cFos_cJun [nucleus]
   rate = ksynPP4 * cFos_cJun * kAP1activity
54. PP4Synthesis_cJun_dimer: cJun_dimer [nucleus] => cJun_dimer [nucleus] + PP4 [cytoplasm]
   modifier: cJun_dimer [nucleus]
   rate = ksynPP4cJun * cJun_dimer
55. DUSP16Synthesis: cFos_cJun [nucleus] => cFos_cJun [nucleus] + DUSP16 [cytoplasm]
   modifier: cFos_cJun [nucleus]
   rate = ksynDUSP16 * cFos_cJun * kAP1activity
56. DUSP16Synthesis_cJun_dimer: cJun_dimer [nucleus] => cJun_dimer [nucleus] + DUSP16 [cytoplasm]
   modifier: cJun_dimer [nucleus]
   rate = ksynDUSP16cJun * cJun_dimer
57. PP4Degradation: PP4 [cytoplasm] => Sink [cytoplasm]
   modifier: PP4 [cytoplasm]
   rate = kdegPP4 * PP4
58. DUSP16Degradation: DUSP16 [cytoplasm] => Sink [cytoplasm]
   modifier: DUSP16 [cytoplasm]
   rate = kdegDUSP16 * DUSP16
59. TRAF6Inhibition: TRAF6 [cytoplasm] + PP4 [cytoplasm] => TRAF6_PP4 [cytoplasm]
   modifiers: TRAF6 [cytoplasm], PP4 [cytoplasm]
   rate = kinhibTRAF6 * TRAF6 * PP4
60. BoundTRAF6Inhibition: IRAK2_TRAF6 [cytoplasm] + PP4 [cytoplasm] => IRAK2_TRAF6_PP4 [cytoplasm]
   modifiers: IRAK2_TRAF6 [cytoplasm], PP4 [cytoplasm]
   rate = kinhibTRAF6 * IRAK2_TRAF6 * PP4
61. TRAF6PP4Disassociation: TRAF6_PP4 [cytoplasm] => TRAF6 [cytoplasm] + PP4 [cytoplasm]
   modifier: TRAF6_PP4 [cytoplasm]
   rate = krelTRAF6PP4 * TRAF6_PP4

This is Proctor2013 - Cartilage breakdown, interventions to reduce collagen release (BioModels BIOMD0000000504).

Organism: Homo sapiens
Publication: PMID 24757149, PMID 24285357
Annotated as: GO:0010710, DOID:1222

Proctor2013 - Cartilage breakdown, interventions to reduce collagen release
The molecular pathways involved in cartilage breakdown is studied using this model to examine possible interventions to reduce cartilage collagen release. The model contains three separate submodels, one which describes the IL-1/JNK signalling pathway, secondly the OSM/STAT3 signalling pathway, and lastly a module which includes proMMP (Matrix matalloproteinase) activation, and aggrecan and collagen release.
This model is described in the article:
A computer simulation approach for assessing therapeutic intervention points to prevent cytokine-induced cartilage breakdown.
Proctor CJ, Macdonald C, Milner JM, Rowan AD, Cawston TE.
Arthritis Rheum. 2013 Nov 27.
Abstract:
Objective. To use a novel computational approach to examine the molecular pathways involved in cartilage breakdown and to use computer simulation to test possible interventions to reduce collagen release. Methods. We constructed a computational model of the relevant molecular pathways using the Systems Biology Markup Language (SBML), a computer-readable format of a biochemical network. The model was constructed using our experimental data showing that interleukin-1 (IL-1) and oncostatin M (OSM) act synergistically to up-regulate collagenase protein and activity and initiate cartilage collagen breakdown. Simulations were performed in the COPASI software package. Results. The model predicted that simulated inhibition of c-Jun N-terminal kinase (JNK) or p38 mitogen-activated protein kinase, and over-expression of tissue inhibitor of metalloproteinases 3 (TIMP-3) led to a reduction in collagen release. Over-expression of TIMP-1 was much less effective than TIMP-3 and led to a delay, rather than a reduction, in collagen release. Simulated interventions of receptor antagonists and inhibition of Janus kinase 1 (JAK1), the first kinase in the OSM pathway, were ineffective. So, importantly, the model predicts that it is more effective to intervene at targets which are downstream, such as the JNK pathway, rather than close to the cytokine signal. In vitro experiments confirmed the effectiveness of JNK inhibition. Conclusion. Our study shows the value of computer modelling as a tool for examining possible interventions to reduce cartilage collagen breakdown. The model predicts interventions that either prevent transcription or inhibit activity of collagenases are promising strategies and should be investigated further in an experimental setting. © 2013 American College of Rheumatology. (part 1 of 2)